# (+)-pinoresinol reductase
EC 1.23.1.1
Class: Oxidoreductases > Reducing C-O-C group as acceptor > With NADH or NADPH as donor
Systematic name: (+)-lariciresinol:NADP+ oxidoreductase
Also called: pinoresinol/lariciresinol reductase; pinoresinol-lariciresinol reductases; (+)-pinoresinol/(+)-lariciresinol; (+)-pinoresinol-(+)-lariciresinol reductase; PLR

Reaction:
* (+)-lariciresinol + NADP+ = (+)-pinoresinol + NADPH + H+

Reactions in KEGG:
* Lariciresinol + NADP+ <=> (+)-Pinoresinol + NADPH + H+ (R10225)

Substrates:
* (+)-lariciresinol; NADP+

Products:
* (+)-pinoresinol; NADPH; H+

Pathways:
* Biosynthesis of various plant secondary metabolites (map00999)
* Metabolic pathways (map01100)
* Biosynthesis of secondary metabolites (map01110)

Comment:
* The reaction is catalysed in vivo in the opposite direction to that shown. A multifunctional enzyme that further reduces the product to the lignan (-)-secoisolariciresinol [EC 1.23.1.2, (+)-lariciresinol reductase]. Isolated from the plants Forsythia intermedia [1,2], Thuja plicata (western red cedar) [3], Linum perenne (perennial flax) [5] and Linum corymbulosum [6]. The 4-pro-R hydrogen of NADH is transferred to the 7-pro-R position of lariciresinol [1].

Orthologs:
* pinoresinol/lariciresinol reductase (PLR, K21568): Arabidopsis PRR1, PRR2

History:
* EC 1.23.1.1 created 2013

References:
* Chu A et al. Stereospecificity of (+)-pinoresinol and (+)-lariciresinol reductases from Forsythia intermedia. J Biol Chem 268:27026-33 (1993) PMID:8262939
* Dinkova-Kostova AT et al. (+)-Pinoresinol/(+)-lariciresinol reductase from Forsythia intermedia. Protein purification, cDNA cloning, heterologous expression and comparison to isoflavone reductase. J Biol Chem 271:29473-82 (1996) PMID:8910615
* Fujita M et al. Recombinant pinoresinol-lariciresinol reductases from western red cedar (Thuja plicata) catalyze opposite enantiospecific conversions. J Biol Chem 274:618-27 (1999) PMID:9872995
* Min T et al. Crystal structures of pinoresinol-lariciresinol and phenylcoumaran benzylic ether reductases and their relationship to isoflavone reductases. J Biol Chem 278:50714-23 (2003) PMID:13129921
* Hemmati S et al. (+)-Pinoresinol/(-)-lariciresinol reductase from Linum perenne Himmelszelt involved in the biosynthesis of justicidin B. FEBS Lett 581:603-10 (2007) PMID:17257599
* Bayindir U et al. Hinokinin biosynthesis in Linum corymbulosum Reichenb. Plant J 55:810-20 (2008) PMID:18489708
